Xyloglucan
KEGG glycan G11622
Also called: (Gal)1 (Glc)4 (LFuc)1 (Xyl)3 (*)2

## Properties
  Composition: (Gal)1 (Glc)4 (LFuc)1 (Xyl)3 (*)2

## Classification
  Compounds with biological roles > Carbohydrates > Polysaccharides > Heteropolysaccharides

## Cross-references
  GlyTouCan: G53109MB
